Regulon: T-box(Tyr) regulon
Species: Clostridium difficile 630
Database: RegPrecise 3
Biological process: Amino acid metabolism
Effector: Tyr-tRNA
Regulator family: RF00230
Regulog: T-box(Tyr) - Clostridiaceae
Regulator type: RNA regulatory element
Size: 1 genes in 1 operons
Method: comparative genomics reconstruction; positions are relative to the first gene's start codon

Regulated operons:
- tyrZ. Element: TAAATGCTATGAAGA... at -324 (score 115.3). Genes: tyrZ (CD1521): Tyrosyl-tRNA synthetase (EC 6.1.1.1) ## cluster 2.
